A drug

[Properties]
- Formula: C46H56N4O10. H2SO4
- Exact mass: 922.3670
- Mol weight: 923.04
- Source: Catharanthus roseus

[Efficacy]
- Antineoplastic, Tubulin polymerization inhibitor

[Diseases]
- Acute lymphoblastic leukemia (Philadelphia chromosome negative)
- Hodgkin's disease
- Non–Hodgkin's malignant lymphomas
- Rhabdomyosarcoma
- Neuroblastoma
- Wilms' tumor

[Pathways of the targets]
- Gap junction (hsa04540)

[Metabolism]
- Enzyme: CYP3A

[Class]
- Antineoplastic
- DG01965  Vinca alkaloid antineoplastic
- Metabolizing enzyme substrate
- DG01633  CYP3A/CYP3A4 substrate

The drug described above: Vincristine sulfate (JP18/USP)
KEGG drug D02197
Also called: VCR; Marqibo (TN); Oncovin (TN); Vincasar (TN); Vincrex (TN)

[Classification]
- Anatomical Therapeutic Chemical (ATC) classification > L ANTINEOPLASTIC AND IMMUNOMODULATING AGENTS > L01 ANTINEOPLASTIC AGENTS > L01C PLANT ALKALOIDS AND OTHER NATURAL PRODUCTS > L01CA Vinca alkaloids and analogues > L01CA02 Vincristine
- Therapeutic category of drugs in Japan > 4  Agents affecting cellular function > 42  Antineoplastics > 424  Plant extract preparations > 4240  Plant extract preparations
- Drug groups > Antineoplastic > DG01965  Vinca alkaloid antineoplastic > DG00690  Vincristine
- Drug groups > Metabolizing enzyme substrate > DG01633  CYP3A/CYP3A4 substrate > DG00690  Vincristine
- Target-based classification of drugs > Not elsewhere classified > Cellular process > Cytoskeleton > TUBB
- Drugs listed in the Japanese Pharmacopoeia > Chemicals
- Drug metabolizing enzymes and transporters [br08309.html] > Drug metabolizing enzymes

[Comment]
- Vinca alkaloid
- Same as: C13974
- Therapeutic category: 4240
- ATC code: L01CA02
- Chemical structure group: DG00690
- Product (DG00690): D02197<JP/US>

[Cross-references]
- CAS: 2068-78-2
- PubChem: 7849257
- LigandBox: D02197
- NIKKAJI: J300.702B
